regulation of inflammatory response enabled by sigirr Drer
GO-CAM causal activity model. Organism: Danio rerio.

Activities:
1. activity of sigirr [mutant phenotype: PMID 39742930]
   is causally upstream of or within regulation of inflammatory response [mutant phenotype: PMID 39742930]

Gene products: sigirr